Teicoplanin A2-5
KEGG compound C13612
Also called: Teichomycin A2 factor 5

[Properties]
* Formula: C89H99Cl2N9O33
* Exact mass: 1891.5722
* Mol weight: 1893.68

[Cross-references]
* CAS: 91032-38-1
* PubChem: 853974
* ChEBI: 201553 34998
* NIKKAJI: J332.128B
